# Anistreplase Action Pathway. (PW125965)

Organism: Homo sapiens
Category: Drug Action

## Description
Anistreplase is fibrinolytic drug that functions as a recombinant tissue plasminogen activator. It is administered intravenously and used in the emergency treatment of myocardial infarction and pulmonary emboli. It targets plasminogen in blood vessels where these clots occur. The clotting process consists of two pathways, intrinsic and extrinsic, which converge to create stable fibrin which traps platelets and forms a hemostatic plug. The intrinsic pathway is activated by trauma inside the vasculature system, when there is exposed endothelial collagen. Endothelial collagen only becomes exposed when there is damage. The pathway starts with plasma kallikrein activating factor XII. The activated factor XIIa activates factor XI. Factor IX is then activated by factor XIa. Thrombin activates factor VIII and a Calicum-phospholipid-XIIa-VIIIa complex forms. This complex then activates factor X, the merging point of the two pathways. The extrinsic pathway is activated when external trauma causes blood to escape the vasculature system. Activation occurs through tissue factor released by endothelial cells after external damage. The tissue factor is a cellular receptor for factor VII. In the presence of calcium, the active site transitions and a TF-VIIa complex is formed. This complex aids in activation of factors IX and X. Factor V is activated by thrombin in the presence of calcium, then the activated factor Xa, in the presence of phospholipid, calcium and factor Va can convert prothrombin to thrombin. The extrinsic pathway occurs first, producing a small amount of thrombin, which then acts as a positive feedback on several components to increase the thrombin production. Thrombin converts fibrinogen to a loose, unstable fibrin and also activates factor XIII. Factors XIIIa strengthens the fibrin-fibrin and forms a stable, mesh fibrin which is essential for clot formation. The blood clot can be broken down by the enzyme plasmin. Plasmin is formed from plasminogen by tissue plasminogen activator. Anistreplase acts as a tissue plasminogen activator. It binds to clots with fibrin where it causes hydrolysis of the arginine-valine bond in plasminogen, aiding its conversion to plasmin. The plasmin degrades the stable fibrin and causes lysis of the clot. The activity of anistreplase depends on the presence of fibrin. Only small amounts of plasmin are formed from plasminogen when there is no fibrin. Anistreplase in the presence of fibrin obtains a higher affinity for plasminogen, thus leading to its increased activity. Adverse effects such as itching, flushing, skin rash, fever, chills, headache, nausea, sweating, dizziness, muscle aches or tremor can occur from the use of anistreplase.

## Proteins
Plasma kallikrein (KLKB1, P03952); Coagulation factor XII (F12, P00748); Collagen alpha-1(I) chain (COL1A1, P02452); Coagulation factor VII (F7, P08709); Tissue factor (F3, P13726); Coagulation factor XIII A chain (F13A1, P00488); Coagulation factor XIII B chain (F13B, P05160); Coagulation factor XI (F11, P03951); Coagulation factor IX (F9, P00740); Prothrombin (F2, P00734); Coagulation factor VIII (F8, P00451); Coagulation factor V (F5, P12259); Coagulation factor X (F10, P00742); Fibrinogen alpha chain (FGA, P02671); Fibrinogen beta chain (FGB, P02675); Fibrinogen gamma chain (FGG, P02679); Tissue-type plasminogen activator (PLAT, P00750); Plasminogen (PLG, P00747)

## Compounds and other labels in the diagram
Calcium; Cortexolone